Possible Homo sapiens genes, matched automatically to the figure's text: TLR4, MYD88, SYK, IRAK1, IRAK4, SRC

Caption: Putative KF inhibition pathway in macrophage-mediated inflammatory signaling events.
Paper: The Dietary Flavonoid Kaempferol Mediates Anti-Inflammatory Responses via the Src, Syk, IRAK1, and IRAK4 Molecular Targets. Shi Hyoung Kim, et al. Mediators Inflamm. 2015;2015:904142. PMC4398932, F5
Pathway figure: Putative KF inhibition pathway in macrophage-mediated inflammatory signaling events
